Causal activity model. Organism: Schizosaccharomyces pombe.

1. cyclin-dependent protein serine/threonine kinase activator activity, enabled by cdc13 [genetic interaction, mutant phenotype: PMID 2569363, PMID 32084401]
   occurs in: nucleus [PMID 11683390]
   part of: mitotic spindle assembly checkpoint signaling [GO_REF:0000051]
   directly positively regulates (+) step 2 (cdc2 cyclin-dependent protein serine/threonine kinase activity) [genetic interaction, mutant phenotype: PMID 2569363, PMID 32084401]
   provides input for step 20 (slp1 ubiquitin-like ligase-substrate adaptor activity) [genetic interaction, mutant phenotype: PMID 2569363, PMID 32084401]

2. cyclin-dependent protein serine/threonine kinase activity, enabled by cdc2 [experimental: PMID 12606573]
   occurs in: nucleus [PMID 11084332]
   part of: positive regulation of mitotic cell cycle spindle assembly checkpoint [PMID 12023299]
   directly positively regulates (+) step 8 (bub1 signaling adaptor activity) [experimental: PMID 12606573]

3. protein serine/threonine kinase activity, enabled by ark1 [direct assay: PMID 21712547]
   occurs in: kinetochore [PMID 11554922, PMID 11792803, PMID 11861551, PMID 19570910, PMID 21920317]
   part of: mitotic spindle assembly checkpoint signaling [PMID 12676091]
   directly positively regulates (+) step 6 (spc7 signaling adaptor activity) [direct assay: PMID 21712547]

4. kinetochore adaptor activity, enabled by ndc80 [mutant phenotype: PMID 26900649]
   occurs in: kinetochore [PMID 11266451, PMID 15728720, PMID 16079914]
   part of: attachment of spindle microtubules to kinetochore [PMID 15728720]
   is constitutively upstream of step 5 (mph1 protein serine/threonine kinase activity) [mutant phenotype: PMID 26900649]

5. protein serine/threonine kinase activity, enabled by mph1 [experimental: PMID 27618268]
   input: mad2; mad3; spc7; bub1
   occurs in: kinetochore [GO_REF:0000033, PMID 22184248, PMID 22660415]
   part of: mitotic spindle assembly checkpoint signaling [PMID 27618268]
   directly positively regulates (+) step 6 (spc7 signaling adaptor activity) [experimental: PMID 27618268]; step 8 (bub1 signaling adaptor activity) [experimental: PMID 27618268]; step 10 (mitotic checkpoint complex molecular function inhibitor activity) [experimental: PMID 27618268]

6. signaling adaptor activity, enabled by spc7 (part of Knl1/Spc105 complex) [experimental: PMID 22521786]
   occurs in: kinetochore [PMID 15371542]
   part of: mitotic spindle assembly checkpoint signaling [GO_REF:0000033, PMID 22521786, PMID 28017606]
   directly positively regulates (+) step 19 (bub3 protein binding) [experimental: PMID 22521786]; step 8 (bub1 signaling adaptor activity) [experimental: PMID 22521786]

7. protein serine/threonine phosphatase activity, enabled by dis2 [experimental: PMID 27618268]
   part of: deactivation of mitotic spindle assembly checkpoint [PMID 19592249, PMID 21664573, PMID 36006032]
   directly negatively regulates (-) step 8 (bub1 signaling adaptor activity) [experimental: PMID 27618268]

8. signaling adaptor activity, enabled by bub1 [direct assay: PMID 31257143]
   occurs in: kinetochore [GO_REF:0000111]
   part of: mitotic spindle assembly checkpoint signaling [PMID 31257143]
   is constitutively upstream of step 9 (mad1 kinetochore adaptor activity) [direct assay: PMID 31257143]; step 10 (mitotic checkpoint complex molecular function inhibitor activity) [direct assay: PMID 31257143]

9. kinetochore adaptor activity, enabled by mad1 [experimental: PMID 24477934]
   input: mad2 [PMID 24477934]
   occurs in: kinetochore [PMID 26258632]
   part of: mitotic spindle assembly checkpoint signaling [GO_REF:0000033, PMID 24477934]
   is constitutively upstream of step 10 (mitotic checkpoint complex molecular function inhibitor activity)

10. molecular function inhibitor activity, enabled by mitotic checkpoint complex (made of mad2, mad3) [curator inference: GO_REF:0000111]
   occurs in: kinetochore [GO_REF:0000111]
   part of: mitotic spindle assembly checkpoint signaling [GO_REF:0000111]
   directly negatively regulates (-) step 11 (slp1 ubiquitin ligase activator activity) [curator inference: GO_REF:0000111]; step 20 (slp1 ubiquitin-like ligase-substrate adaptor activity) [curator inference: GO_REF:0000111]

11. ubiquitin ligase activator activity, enabled by slp1 [author statement without traceable support, biological aspect of ancestor, direct assay, experimental: GO_REF:0000033, GO_REF:0000051, PMID 21389117, PMID 26882497]
   happens during: mitotic metaphase
   occurs in: kinetochore [PMID 15930132]
   part of: mitotic sister chromatid separation
   directly positively regulates (+) step 18 (anaphase-promoting complex ubiquitin protein ligase activity) [author statement without traceable support, biological aspect of ancestor, direct assay, experimental: GO_REF:0000033, GO_REF:0000051, PMID 21389117, PMID 26882497]

12. ubiquitin activating enzyme activity, enabled by uba1 [experimental: PMID 23416107, PMID 31235585]
   provides input for step 13 (ubc4 ubiquitin conjugating enzyme activity) [biological aspect of ancestor, experimental: GO_REF:0000033, PMID 23416107, PMID 31235585]

13. ubiquitin conjugating enzyme activity, enabled by ubc4 [biological aspect of ancestor, direct assay, mutant phenotype: GO_REF:0000033, PMID 12724408, PMID 21324894, PMID 25165823, PMID 25918164, PMID 28552615, PMID 9154838]
   happens during: mitotic metaphase
   occurs in: nucleus [GO_REF:0000033, PMID 16823372, PMID 21324894]
   removes input for (-) step 14 (ubc11 ubiquitin conjugating enzyme activity) [biological aspect of ancestor, direct assay, mutant phenotype: GO_REF:0000033, PMID 12724408, PMID 21324894, PMID 25165823, PMID 25918164, PMID 28552615, PMID 9154838]

14. ubiquitin conjugating enzyme activity, enabled by ubc11 [author statement supported by traceable reference: PMID 23442800]
   happens during: mitotic metaphase [GO_REF:0000111]
   occurs in: nucleus [PMID 16823372]
   part of: anaphase-promoting complex-dependent catabolic process [GO_REF:0000033]
   provides input for step 18 (anaphase-promoting complex ubiquitin protein ligase activity)

15. endopeptidase inhibitor activity, enabled by cut2 (part of separase-securin complex) [author statement supported by traceable reference: PMID 9635190]
   happens during: mitotic metaphase [GO_REF:0000111]
   occurs in: mitotic spindle [PMID 8632802]
   part of: mitotic sister chromatid separation [PMID 8632802]
   directly negatively regulates (-) step 16 (cut1 cysteine-type endopeptidase activity) [author statement supported by traceable reference: PMID 9635190]
   provides input for step 20 (slp1 ubiquitin-like ligase-substrate adaptor activity) [author statement supported by traceable reference: PMID 9635190]

16. cysteine-type endopeptidase activity, enabled by cut1 (part of separase-securin complex) [biological aspect of ancestor: GO_REF:0000033]
   occurs in: mitotic spindle pole body [GO_REF:0000033, PMID 9635190]
   part of: mitotic sister chromatid separation [PMID 8065367]
   directly negatively regulates (-) step 17 (rad21 ATP-dependent topological DNA co-entrapment activity)

17. ATP-dependent topological DNA co-entrapment activity, enabled by rad21 [experimental: PMID 33176147]
   occurs in: pericentric heterochromatin [PMID 11598020]
   part of: mitotic sister chromatid cohesion [GO_REF:0000033, PMID 10779336, PMID 19948483, PMID 24291789, PMID 26583750, PMID 29358048, PMID 29735656]

18. ubiquitin protein ligase activity, enabled by anaphase-promoting complex (made of apc10, apc11, apc13, apc2, apc5, cut20, cut23, cut4, cut9, hcn1, nuc2) [curator inference: GO_REF:0000111]
   occurs in: kinetochore [GO_REF:0000111]
   part of: mitotic sister chromatid separation [GO_REF:0000111]
   directly negatively regulates (-) step 15 (cut2 endopeptidase inhibitor activity); step 19 (bub3 protein binding)

19. protein binding, enabled by bub3 [physical interaction: PMID 11909965, PMID 15525673]
   occurs in: kinetochore [GO_REF:0000033, PMID 11909965, PMID 15509783]
   part of: mitotic spindle assembly checkpoint signaling [GO_REF:0000033]
   provides input for step 20 (slp1 ubiquitin-like ligase-substrate adaptor activity) [physical interaction: PMID 11909965, PMID 15525673]

20. ubiquitin-like ligase-substrate adaptor activity, enabled by slp1 (part of anaphase-promoting complex)
   occurs in: kinetochore [PMID 15930132]
   part of: mitotic sister chromatid separation
   provides input for step 18 (anaphase-promoting complex ubiquitin protein ligase activity)

Gene products: apc10, apc11, apc13, apc2, apc5, ark1, bub1, bub3, cdc13, cdc2, cut1, cut2, cut20, cut23, cut4, cut9, dis2, hcn1, mad1, mad2, mad3, mph1, ndc80, nuc2, rad21, slp1, spc7, uba1, ubc11, ubc4

Model: mitotic spindle assembly checkpoint signalling (GO:0007094) (ON)
*****should be outer kinetochore *****Add mitotic metaphase